Regulon: L10_leader regulon
Species: Chloroflexus aggregans DSM 9485
Database: RegPrecise 3
Biological process: Ribosome biogenesis
Regulator family: RF00557
Regulog: L10_leader - Chloroflexia
Regulator type: RNA regulatory element
Size: 2 genes in 1 operons
Method: comparative genomics reconstruction; positions are relative to the first gene's start codon

Regulated operons:
- rplJ-rplL. Element: TAGTTTAATCTCTTA... at -218 (score 35.8). Genes: rplJ (Cagg_1474): LSU ribosomal protein L10p (P0); rplL (Cagg_1473): LSU ribosomal protein L7/L12 (P1/P2).
